EC 2.4.1.54: undecaprenyl-phosphate mannosyltransferase (BRENDA)
Reaction: GDP-mannose + undecaprenyl phosphate = GDP + D-mannosyl-1-phosphoundecaprenol
Class: Transferases > Glycosyltransferases > Hexosyltransferases
Synonyms: GDP mannose-undecaprenyl phosphate mannosyltransferase, GDP-D-mannose:lipid phosphate transmannosylase, guanosine diphosphomannose-undecaprenyl phosphate mannosyltransferase, mannosyl-1-phosphoryl-undecaprenol synthetase, mannosylphosphorylundecaprenol synthase, mannosyltransferase, guanosine diphosphomannose-undecaprenyl phosphate, MPU synthetase
BRENDA pathways: dolichyl-diphosphooligosaccharide biosynthesis
KEGG pathways: N-Glycan biosynthesis
MetaCyc pathways: protein N-glycosylation initial phase (eukaryotic); protein O-mannosylation I (yeast); protein O-mannosylation II (mammals, core M1 and core M2); protein O-mannosylation III (mammals, core M3)

Lahav, M.; Chiu, T.H.; Lennarz, W.J. Studies on the biosynthesis of mannan in Micrococcus lysodeikticus. II. The enzymatic synthesis of mannosyl-l-phosphoryl-undecaprenol (1969), J. Biol. Chem., 244, 5890-5898.
Organisms: Micrococcus luteus
Protein: Micrococcus lysodeikticus
Natural substrates and products: involved in biosynthesis of mannan
Substrates and products: GDPmannose + ficaprenyl phosphate -> GDP + mannosyl-1-phosphorylficaprenol (effective substrate); GDPmannose + undecaprenyl phosphate <=> GDP + D-mannosyl-1-phosphoundecaprenol
Metals and ions: Ca2+ (activation, can replace Mg2+ to some extent); Mg2+ (requirement); Mg2+ (optimal concentration: 67 mM); Mn2+ (activation, can replace Mg2+ to some extent); not activated by Co2+
Activators (+): Cutscum (activates); Detergents (activate); Nonidet P-40 (activates); phosphatidylethanolamine (activates); phosphatidylglycerol (requirement); sodium lauryl sulfate (activates); Triton X-100 (activates)
Inhibitors (-): GDP; phosphatidylglycerol (inhibits in excess amount); undecaprenyl phosphate (inhibits in excess amount)
pH optimum: 6.9-7.5 (0.06 M Tris-maleate buffer)
pH range: 6.2-8.6 (about half-maximal activity at pH 6.2 and 8.6)
Temperature optimum: 37 °C (assay at)

Clark, A.F.; Villemez, C.L. An artificial mannosyl acceptor for GDP-D-mannose: lipid phosphate transmannosylase from Phaseolus aureus (1973), FEBS Lett., 32, 84-86.
Organisms: Vigna radiata var. radiata
Substrates and products: GDPmannose + phytanol phosphate <=> GDP + D-mannosyl-1-phosphophytanol (reaction is reversed by GDP, but not by GMP, enzyme is relatively specific for GDPmannose, phytanol phosphate is a poorer glycosyl acceptor than the unidentified endogenous lipid phosphate substrate); GDPmannose + phytol phosphate <=> GDP + D-mannosyl-1-phosphophytol (poor substrate); no substrates: lauryl sulfate, myristyl sulfate, phytol, phytanol, GDPglucose, UDPxylose
Activators (+): Phytanol phosphate (stimulates)
Localisation: membrane (membrane-bound)
Source tissue: hypocotyl
Temperature optimum: 40 °C (assay at)
Thermal stability: 50 °C (above, rapid inactivation)

Forsee, W.T.; Elbein, A.D. Biosynthesis of mannosyl- and glucosyl-phosphoryl-polyprenols in cotton fibers (1973), J. Biol. Chem., 248, 2858-2867.
Organisms: Gossypium hirsutum, Mycolicibacterium smegmatis
Protein: 12-15 days after anthesis [Gossypium hirsutum]
Natural substrates and products: GDPmannose + phospholipid -> GDP + mannosyl-1-phospholipid (polyprenol type, involved in glycophospholipid biosynthesis) [Gossypium hirsutum]
Substrates and products: GDPmannose + ficaprenyl phosphate -> GDP + mannosyl-1-phosphorylficaprenol (effective substrate) [Gossypium hirsutum]; GDPmannose + polyisoprenyl phosphate <=> GDP + mannosyl-phosphorylpolyisoprenol (endogenous lipid moiety of the glycolipid is a polyprenol and similar to undecaprenyl phosphate, but probably not identical with it, reaction is reversed by GDP, but not by GMP) [Gossypium hirsutum]; GDPmannose + undecaprenyl phosphate <=> GDP + D-mannosyl-1-phosphoundecaprenol (reaction is reversed by GDP) [Mycolicibacterium smegmatis]; no substrates: phosphatidylglycerol, phosphatidylethanolamine, phosphatidylserine, Triton X-100 [Gossypium hirsutum]; UDPglucose + ficaprenyl phosphate <=> GDP + glucosyl-1-phosphorylficaprenol (in the reverse reaction UMP is no substrate) [Gossypium hirsutum]
Metals and ions: Mg2+ (requirement) [Mycolicibacterium smegmatis, Gossypium hirsutum]; Mg2+ (optimal concentration: 15 mM, facilitates interaction of lipid and enzyme) [Mycolicibacterium smegmatis, Gossypium hirsutum]
Inhibitors (-): Triton X-100 (at high concentrations) [Gossypium hirsutum]
KM: 0.00067 mM for GDPmannose [Gossypium hirsutum]; 0.02-0.04 mM for ficaprenyl phosphate [Gossypium hirsutum]
Localisation: membrane (membrane-bound) [Mycolicibacterium smegmatis, Gossypium hirsutum]
Source tissue: fiber [Gossypium hirsutum]
pH optimum: 7.5 (Tris-maleate buffer) [Gossypium hirsutum]
pH range: 6.2-9 (Tris buffer, about half-maximal activity at pH 6.2 and 63% of maximal activity at pH 9.0) [Gossypium hirsutum]
Temperature optimum: assay at room temperature [Gossypium hirsutum]

Rush, J.S.; Shelling, J.G.; Zingg, N.S.; Ray, P.H.; Waechter, C.J. Mannosylphosphoryldolichol-mediated reactions in oligosaccharide-P-P-dolichol biosynthesis. Recognition of the saturated alpha-isoprene unit of the mannosyl donor by pig brain mannosyltransferases (1993), J. Biol. Chem., 268, 13110-13117.
Organisms: Micrococcus luteus
Protein: formerly Micrococcus lysodeikticus
Natural substrates and products: GDPmannose + undecaprenyl phosphate -> GDP + D-mannosyl-1-phosphoundecaprenol (product: Man-P-Undec is an activated mannosyl donor in micrococcal mannan biosynthesis)
Substrates and products: GDPmannose + citronellyl phosphate -> GDP + mannosyl-phosphorylcitronellol (product: beta-isomer as product); GDPmannose + dolichyl phosphate -> GDP + mannosyl-phosphoryldolichol (product: beta-isomer as product); GDPmannose + polyisoprenyl phosphate -> GDP + mannosyl-phosphorylpolyisoprenol (mannosylates a wide range of isoprenyl monophosphate substrates; product: beta-isomer as product); GDPmannose + undecaprenyl phosphate -> GDP + D-mannosyl-1-phosphoundecaprenol
Localisation: membrane
Temperature optimum: assay at room temperature
Storage: -20°C, at least 1 year, stable
Purification: partial

Rush, J.S.; Waechter, C.J. Partial purification of mannosylphosphorylundecaprenol synthase from Micrococcus luteus: a useful enzyme for the biosynthesis of a variety of mannosylphosphorylpolyisoprenol products (2006), Methods Mol. Biol., 347, 13-30.
Organisms: Micrococcus luteus
Subunits: x * 30700, SDS-PAGE
Molecular weight: 30700 Da (x * 30700, SDS-PAGE)
Application: synthesis (useful for enzymatic synthesis of a wide variety of mannosylphosphopolyisoprenyl products)
Names used: mannosylphosphorylundecaprenol synthase